Ortholog: aspartyl-tRNA(Asn)/glutamyl-tRNA(Gln) amidotransferase subunit A
KEGG ortholog K02433
Symbol: gatA, QRSL1
EC: 6.3.5.6, 6.3.5.7

Reactions catalysed:
- Glutaminyl-tRNA + L-Glutamate + Orthophosphate + ADP <=> L-Glutamyl-tRNA(Gln) + L-Glutamine + ATP + H2O (R03905)
- L-Asparaginyl-tRNA(Asn) + L-Glutamate + Orthophosphate + ADP <=> L-Aspartyl-tRNA(Asn) + L-Glutamine + ATP + H2O (R04212)

Pathways:
- Aminoacyl-tRNA biosynthesis (map00970)
- Metabolic pathways (map01100)

Diseases:
- Combined oxidative phosphorylation deficiency (H00891)

Functional classification:
- KEGG Orthology (KO) > Brite Hierarchies > Protein families: genetic information processing > Mitochondrial biogenesis
- Enzymes > 6. Ligases > 6.3  Forming carbon-nitrogen bonds > 6.3.5  Carbon-nitrogen ligases with glutamine as amido-N-donor > 6.3.5.6  asparaginyl-tRNA synthase (glutamine-hydrolysing)
- Enzymes > 6. Ligases > 6.3  Forming carbon-nitrogen bonds > 6.3.5  Carbon-nitrogen ligases with glutamine as amido-N-donor > 6.3.5.7  glutaminyl-tRNA synthase (glutamine-hydrolysing)
- Mitochondrial biogenesis > Mitochondrial DNA transcription, translation, and replication factors > Mitochondrial transcription and translation factors > Other mitochondrial DNA transcription and translation factors

Genes in model organisms:
- Homo sapiens (human): QRSL1
- Mus musculus (house mouse): Qrsl1
- Drosophila melanogaster (fruit fly): GatA
- Caenorhabditis elegans (nematode): Y41D4A.6
- Saccharomyces cerevisiae (budding yeast): HER2
- Arabidopsis thaliana (thale cress): AT3G25660
- Bacillus subtilis subsp. subtilis 168: gatA
- Rattus norvegicus (rat): Qrsl1
- Danio rerio (zebrafish): qrsl1
- Schizosaccharomyces pombe (fission yeast): gta1
- Oryza sativa japonica (Japanese rice): 4337177
- Mycobacterium tuberculosis H37Rv: gatA
- Pseudomonas aeruginosa PAO1: gatA
- Synechocystis sp. PCC 6803: slr0877

Cross-references:
- COG: COG0154
- GO: 0050566 0050567

References:
- Curnow AW et al. Glu-tRNAGln amidotransferase: a novel heterotrimeric enzyme required for correct decoding of glutamine codons during translation. Proc Natl Acad Sci U S A 94:11819-26 (1997) PMID:9342321
- Nagao A et al. Biogenesis of glutaminyl-mt tRNAGln in human mitochondria. Proc Natl Acad Sci U S A 106:16209-14 (2009) doi:10.1073/pnas.0907602106
- Pujol C et al. Dual-targeted tRNA-dependent amidotransferase ensures both mitochondrial and chloroplastic Gln-tRNAGln synthesis in plants. Proc Natl Acad Sci U S A 105:6481-5 (2008) doi:10.1073/pnas.0712299105
